OLAH (Homo sapiens): relations recorded in Recon X
The pairs below are inferred automatically from reactions and complexes. Any citations are for those, not for the pair itself.

OLAH catalyses a step that follows the step catalysed by ACAA1 [PMID 7567999, 9159116]; ACAA2 [PMID 7567999, 9159116]; ACOT6 [PMID 9153233, 9159116, 10092594, 10578051, 16103133, 16940157]; ACSL1 [PMID 9159116]; BAAT [PMID 9153233, 9159116, 10092594, 10578051, 16103133, 16940157]; CMAS [PMID 7567999, 9159116]; ECHS1 [PMID 4452359, 6137188, 7567999, 7834997, 8962082, 9159116 and 1 more]; FASN [PMID 2669958, 9159116, 11756679, 15507492]; GLYCTK [PMID 4561013, 9159116, 12815048]; HADH [PMID 4452359, 6137188, 7567999, 7834997, 8962082, 9159116 and 1 more]; HADHB [PMID 7567999, 9159116]; HSD17B10 [PMID 4452359, 6137188, 7567999, 7834997, 8962082, 9159116 and 1 more]; HSD17B4 [PMID 4452359, 6137188, 7567999, 7834997, 8962082, 9159116 and 1 more]; MECR [PMID 4452359, 6137188, 7567999, 7834997, 8962082, 9159116 and 1 more]; MYO5B [PMID 7567999, 9159116]; PECR [PMID 4452359, 6137188, 7567999, 7834997, 8962082, 9159116 and 1 more]; SLC27A3 [PMID 9159116, 9878842, 12856180, 15522816]; SLC27A4 [PMID 9159116, 9878842, 12856180, 15522816]; TUBA8 [PMID 4452359, 6137188, 7567999, 7834997, 8962082, 9159116 and 1 more].
OLAH catalyses a step that precedes the step catalysed by ACAA1 [PMID 7567999, 9159116]; ACAA2 [PMID 7567999, 9159116]; ACOT6 [PMID 9153233, 9159116, 10092594, 10578051, 16103133, 16940157]; ACSL1 [PMID 1531127, 9159116]; ACSL3 [PMID 1531127, 9159116]; ACSL5 [PMID 1531127, 9159116]; BAAT [PMID 9153233, 9159116, 10092594, 10578051, 16103133, 16940157]; CMAS [PMID 7567999, 9159116]; CYP4A11 [PMID 7679927, 8274222, 9159116, 11996015]; ECHS1 [PMID 4452359, 6137188, 7567999, 7834997, 8962082, 9159116 and 1 more]; FASN [PMID 9159116, 11756679, 15507492]; GLYCTK [PMID 220505, 5671058, 9159116]; HADH [PMID 4452359, 6137188, 7567999, 7834997, 8962082, 9159116 and 1 more]; HADHB [PMID 7567999, 9159116]; HSD17B10 [PMID 4452359, 6137188, 7567999, 7834997, 8962082, 9159116 and 1 more]; HSD17B4 [PMID 4452359, 6137188, 7567999, 7834997, 8962082, 9159116 and 1 more]; MECR [PMID 4452359, 6137188, 7567999, 7834997, 8962082, 9159116 and 1 more]; MYO5B [PMID 7567999, 9159116]; PECR [PMID 4452359, 6137188, 7567999, 7834997, 8962082, 9159116 and 1 more]; SLC27A3 [PMID 9159116, 9878842, 12856180, 15522816]; SLC27A4 [PMID 9159116, 9878842, 12856180, 15522816]; TUBA8 [PMID 4452359, 6137188, 7567999, 7834997, 8962082, 9159116 and 1 more].
OLAH controls consumption of Dodecanoyl-ACP (n-C12:0ACP) [PMID 9159116]; dodecanoate [PMID 9159116]; hexadecanoic acid [PMID 9159116]; holo-[acyl-carrier protein] [PMID 9159116]; myristoyl-[acyl-carrier protein] [PMID 9159116]; octadecadienoate [PMID 9159116]; octadecanoate [PMID 9159116]; oleic acid [PMID 9159116]; palmitoleate [PMID 9159116]; palmitoyl-[acyl-carrier protein] [PMID 9159116]; tetradecanoate [PMID 9159116].
OLAH controls production of Dodecanoyl-ACP (n-C12:0ACP) [PMID 9159116]; dodecanoate [PMID 9159116]; hexadecanoic acid [PMID 9159116]; holo-[acyl-carrier protein] [PMID 9159116]; myristoyl-[acyl-carrier protein] [PMID 9159116]; octadecadienoate [PMID 9159116]; octadecanoate [PMID 9159116]; oleic acid [PMID 9159116]; palmitoleate [PMID 9159116]; palmitoyl-[acyl-carrier protein] [PMID 9159116]; tetradecanoate [PMID 9159116].